Curated chemical-gene interactions, Comparative Toxicogenomics Database
Organism: Mus musculus

Interactions in context:
- the compound binds to and results in increased activity of AHR protein (PMID 14644660)
- the compound inhibits the reaction [Benzo(a)pyrene results in increased expression of BAX protein] (PMID 32061149)
- the compound inhibits the reaction [Benzo(a)pyrene results in decreased expression of BCL2 protein] (PMID 32061149)
- the compound inhibits the reaction [Benzo(a)pyrene results in increased cleavage of CASP3 protein] (PMID 32061149)
- the compound inhibits the reaction [Benzo(a)pyrene results in increased expression of CEACAM1 protein] (PMID 35920545)
- the compound inhibits the reaction [Benzo(a)pyrene results in increased phosphorylation of CREB1 protein] (PMID 35920545)
- the compound inhibits the reaction [Benzo(a)pyrene results in increased expression of ENO2 protein] (PMID 35920545)
- the compound inhibits the reaction [Benzo(a)pyrene results in decreased expression of and results in decreased activity of GPX1 protein] (PMID 35920545)
- the compound inhibits the reaction [Benzo(a)pyrene results in decreased expression of GSR protein] (PMID 32061149)
- the compound inhibits the reaction [Benzo(a)pyrene results in increased expression of IL6 protein] (PMID 32061149)
- the compound inhibits the reaction [Benzo(a)pyrene results in increased cleavage of PARP1 protein] (PMID 32061149)
- the compound inhibits the reaction [Benzo(a)pyrene results in increased expression of PTGER2 protein] (PMID 35920545)
- the compound inhibits the reaction [Benzo(a)pyrene results in increased expression of PTGS2 protein] (PMID 32061149, 35920545)
- the compound inhibits the reaction [Benzo(a)pyrene results in increased expression of RELA protein] (PMID 32061149)
- the compound inhibits the reaction [Benzo(a)pyrene results in increased expression of XDH protein] (PMID 32061149)

Effects on cell and tissue processes:
- the compound inhibits the reaction [[Benzo(a)pyrene affects glutathione metabolic process] which results in decreased abundance of Glutathione], in Tissues (PMID 32061149)
- the compound inhibits the reaction [Benzo(a)pyrene results in increased inflammatory response], in Lung (PMID 32061149)
- the compound inhibits the reaction [[Benzo(a)pyrene affects lipid catabolic process] which results in increased abundance of Malondialdehyde], in Tissues (PMID 32061149)
- the compound inhibits the reaction [Benzo(a)pyrene results in increased membrane lipid catabolic process], in Lung (PMID 35920545)

Compound: Diosmin (MeSH D004145)
